EC 3.5.2.6: beta-lactamase (BRENDA) (part 30 of 44)
Reaction: A beta-lactam + H2O = a substituted beta-amino acid

kcat (continued):
- 3.5 s-1 for benzyl [[(2S)-2-hydroxy-2-phenylacetyl]oxy]carbamate (pH not specified in the publication, temperature not specified in the publication); Enterobacter cloacae [Pelto 2010]
- 3.5 s-1 for benzylpenicillin (TEM-149 wild-type, pH 7.0, 25°C); Klebsiella aerogenes [Perilli 2008]
- 3.5 s-1 for cefotaxime (D66N mutant, pH 7.4, room temperature); Escherichia coli [Leonard 2008]
- 3.5 s-1 for Cloxacillin (mutant enzyme W154G, 25°C, pH 7, in presence of 50 mM sodium bicarbonate); plasmid pGEM-T-easy [Baurin 2009]
- 3.5 s-1 for Imipenem; Enterobacter cloacae [Gacar 2005]
- 3.5 s-1 for Oxacillin (mutant enzyme W154G, 25°C, pH 7, in presence of 1.1 mM sodium bicarbonate); plasmid pGEM-T-easy [Baurin 2009]
- 3.6 s-1 for aztreonam (TEM-149 mutant T182M, pH 7.0, 25°C); Klebsiella aerogenes [Perilli 2008]
- 3.6 s-1 for biapenem (mutant D120N, pH 7.0, 25°C); Stenotrophomonas maltophilia [Garrity 2004]
- 3.7 s-1 for carbenicillin; Pseudomonas putida [Docquier 2003]
- 3.7 s-1 for Imipenem (mutant enzyme D120E); Serratia marcescens [Yamaguchi 2005]
- 3.72 s-1 for Bocillin-FL (pH 8.0, 30°C, recombinant enzyme Y194F); Mycolicibacterium smegmatis [Bansal 2017]
- 3.8 s-1 for cefepime (D66Y mutant, pH 7.4, room temperature); Escherichia coli [Leonard 2008]
- 3.95 s-1 for cefazolin (beta-lactamase C); Staphylococcus aureus [Zygmunt 1992]
- 30 s-1 for aztreonam (30°C, pH 7.0); Burkholderia cenocepacia [Poirel 2009]
- 30 s-1 for cefepime; Klebsiella pneumoniae [Mendonca 2008]
- 30 s-1 for cefotaxime (30°C, pH 7.0); Pseudomonas aeruginosa [Poirel 2005a]
- 30 s-1 for ceftazidime; Serratia fonticola [Peduzzi 1997]
- 30 s-1 for ceftriaxone (at 30°C in 100 mM sodium phosphate (pH 7)); Alkalihalobacillus clausii [Girlich 2007]
- 30 s-1 for cephaloridine (30°C, pH 7.0); Pseudomonas aeruginosa [Poirel 2005a]
- 30 s-1 for Imipenem (above, V67LFKHV mutant, 30°C, pH 6.5); Aeromonas hydrophila [Bebrone 2008]
- 30 s-1 for nitrocefin (lactamase 1Zn-L1, 1.0 Zn(2+)); Stenotrophomonas maltophilia [Hu 2008c]
- 30 s-1 for nitrocefin (pH 7.2, 25°C, recombinant enzyme); Escherichia coli [Makena 2015]
- 30 s-1 for ticarcillin (pH 7.5, 30°C); Pseudomonas aeruginosa [Borgianni 2011]
- 300 s-1 for 6-beta-iodopenicillanate; Elizabethkingia meningoseptica [Rossolini 1998]
- 300 s-1 for biapenem (30°C, pH 6.5, wild-type enzyme); Aeromonas hydrophila [Garau 2005]
- 300 s-1 for biapenem (wild-type, 30°C, pH 6.5); Aeromonas hydrophila [Bebrone 2008]
- 300 s-1 for cephalothin (30°C, pH 7.0); Burkholderia cenocepacia [Poirel 2009]
- 300 s-1 for Oxacillin (wild-type, 25°C, pH 7, in presence of 50 mM sodium bicarbonate); plasmid pGEM-T-easy [Baurin 2009]
- 3000 s-1 for cefazolin (at 30°C in 50mM sodium phosphate buffer (pH 7.0)); Enterobacter cloacae [Michaux 2008]
- 301 s-1 for meropenem (pH 7.2, 25°C, recombinant enzyme); Klebsiella pneumoniae [Makena 2015]
- 307 s-1 for ampicillin; Pseudomonas aeruginosa [Juan 2008]
- 307 s-1 for ampicillin (VIM-1); Pseudomonas aeruginosa [Juan 2008]
- 308 s-1 for ampicillin (beta-lactamase A); Staphylococcus aureus [Zygmunt 1992]
- 31 s-1 for cephalexin (at 30°C in 50mM sodium phosphate buffer (pH 7.0)); Pseudomonas fluorescens [Michaux 2008]
- 31 s-1 for cephalothin (pH and temperature not specified in the publication, mutant enzyme N170G); plasmid pBG66 [Brown 2009]
- 31 s-1 for mecillinam (enzyme 1, BRO-1); Moraxella catarrhalis [Eliasson 1992]
- 31 s-1 for nitrocefin; Stenotrophomonas maltophilia [Crowder 1998]
- 31 s-1 for penicillin G (pH and temperature not specified in the publication); Pseudomonas luteola [Doublet 2010]
- 3100 s-1 for ampicillin (pH 7.4, 22°C, wild-type enzyme SHV-1); synthetic construct [Drawz 2009]
- 312 s-1 for Imipenem (pH not specified in the publication, 30°C, recombinant enzyme); Pseudomonas otitidis [Borgianni 2015]
- 317 s-1 for benzylpenicillin (at 30°C in 100 mM sodium phosphate buffer, pH 7.0); Klebsiella pneumoniae [Bae 2007]
- 32 s-1 for ampicillin (enzyme 2, BRO-2); Moraxella catarrhalis [Eliasson 1992]
- 32 s-1 for carbenicillin; Escherichia coli [Lin 1998]
- 325 s-1 for cefazolin (30°C, pH 7.0, plasmid-encoded, pBC3e, beta-lactamase CMY-1); Escherichia coli [Bauvois 2005]
- 328 s-1 for piperacillin; Pseudomonas putida [Koh 2008]
- 328 s-1 for piperacillin (enzyme diluted in HEPES buffer containing 50 microM ZnCl2 supplemented with bovine serum albumin); Pseudomonas putida [Koh 2008]
- 33 s-1 for ampicillin (enzyme 1, BRO-1); Moraxella catarrhalis [Eliasson 1992]
- 33 s-1 for benzylpenicillin (beta-lactamases CTX-M-25); Escherichia coli [Munday 2004]
- 33 s-1 for cefotaxime (pH 7.5, 37°C); Pseudomonas aeruginosa [Santella 2011]
- 33 s-1 for ceftazidime (beta-lactamases CTX-M-25); Escherichia coli [Munday 2004]
- 33 s-1 for cephalosporin C; Escherichia coli [Vakulenko 1999]
- 33 s-1 for nitrocefin (pH 7.2, 25°C, recombinant enzyme); Escherichia coli [Makena 2015]
- 33 s-1 for penicillin G (mutant enzyme K104E); Providencia stuartii [Caporale 2004]
- 330 s-1 for nitrocefin; Pseudomonas putida [Koh 2008]
- 330 s-1 for nitrocefin (enzyme diluted in HEPES buffer containing 50 microM ZnCl2 supplemented with bovine serum albumin); Pseudomonas putida [Koh 2008]
- 332 s-1 for Imipenem (pH 7.2, 25°C, recombinant enzyme); Escherichia coli [Makena 2015]
- 334 s-1 for cephaloridine; Escherichia coli [Brun 1994]
- 34 s-1 for cefepime (wild type, pH 7.4, room temperature); Escherichia coli [Leonard 2008]
- 34 s-1 for nitrocefin; Bacillus cereus [Thornewell 1992]
- 34 s-1 for penicillin G (at 40?C in 50 mM HEPES buffer (pH 6.8)); Klebsiella pneumoniae [Kontou 2007]
- 34.3 s-1 for benzylpenicillin (at 30°C in 50mM sodium phosphate buffer (pH 7.0)); Pseudomonas fluorescens [Michaux 2008]
- 345 s-1 for benzylpenicillin; Escherichia coli [Lin 1998]
- 348 s-1 for doripenem (pH 7.2, 25°C, recombinant enzyme); Escherichia coli [Makena 2015]
- 35 s-1 for cefoxitin (pH 7.5, 37°C); Pseudomonas aeruginosa [Santella 2011]
- 35 s-1 for cephaloridine (wild-type, 25°C, pH 7, in presence of 1.1 mM sodium bicarbonate); plasmid pGEM-T-easy [Baurin 2009]
- 35 s-1 for Oxacillin (mutant enzyme W154H, 25°C, pH 7, in presence of 1.1 mM sodium bicarbonate); plasmid pGEM-T-easy [Baurin 2009]
- 35 s-1 for Penicillin V (in 100 mM MES (pH 6.4)); Mycobacterium tuberculosis [Hugonnet 2007]
- 350 s-1 for Imipenem; Elizabethkingia meningoseptica [Rossolini 1998]
- 350 s-1 for Methicillin; Bacteroides fragilis [Toney 1997]
- 355 s-1 for ampicillin (beta-lactamase C); Staphylococcus aureus [Zygmunt 1992]
- 355 s-1 for Imipenem (pH 7.2, 25°C, recombinant enzyme); Escherichia coli [Makena 2015]
- 357 s-1 for ampicillin (pH and temperature not specified in the publication); Acinetobacter sp. [Drawz 2010]
- 357 s-1 for ampicillin (pH and temperature not specified in the publication, OXA-1 beta-lactamase); plasmid RGN238 [Drawz 2010]
- 36.9 s-1 for ampicillin (37°C, pH 7.0); Shigella sonnei [Nagano 2009]
- 360 s-1 for nitrocefin (in 50 mM phosphate buffer (pH 7.0), at 30°C); Escherichia coli [Ishii 2007]
- 362 s-1 for meropenem (pH 7.2, 25°C, recombinant enzyme); Escherichia coli [Makena 2015]
- 362 s-1 for piperacillin; Pseudomonas aeruginosa [Juan 2008]
- 362 s-1 for piperacillin (VIM-13); Pseudomonas aeruginosa [Juan 2008]
- 364 s-1 for cephaloridine; Escherichia coli [Alba 2005]
- 37 s-1 for azlocillin; Stenotrophomonas maltophilia [Crowder 1998]
- 370 s-1 for Imipenem (wild-type enzyme, pH 7.0, 25°C); Stenotrophomonas maltophilia [Garrity 2004]
- 374 s-1 for piperacillin; Pseudomonas aeruginosa [Juan 2008]
- 374 s-1 for piperacillin (VIM-1); Pseudomonas aeruginosa [Juan 2008]
- 38 s-1 for aztreonam; Serratia fonticola [Peduzzi 1997]
- 38 s-1 for cefaclor (lactamase ZnZn-L1, 25°C, pH 7.0); Escherichia coli [Hu 2009a]
- 38 s-1 for cephalothin; Klebsiella pneumoniae [Mendonca 2008]
- 38 s-1 for nitrocefin (pH 7.2, 25°C, recombinant enzyme); Escherichia coli [Makena 2015]
- 38 s-1 for piperacillin (at 30°C in 100 mM sodium phosphate (pH 7)); Alkalihalobacillus clausii [Girlich 2007]
- 39 s-1 for cefotaxime; Elizabethkingia meningoseptica [Rossolini 1998]
- 39 s-1 for nitrocefin (lactamase ZnZn-L1, 2.0 Zn(2+) added); Stenotrophomonas maltophilia [Hu 2008c]
- 39 s-1 for piperacillin (in 50 mM phosphate buffer (pH 7.0), at 30°C); Escherichia coli [Ishii 2007]
- 390 s-1 for Imipenem (30°C, pH 6.5, mutant enzyme N220G); Aeromonas hydrophila [Garau 2005]
- 398 s-1 for cefotaxime; Pseudomonas putida [Koh 2008]
- 398 s-1 for cefotaxime (enzyme diluted in HEPES buffer containing 50 microM ZnCl2 supplemented with bovine serum albumin); Pseudomonas putida [Koh 2008]
- 4 s-1 for benzylpenicillin (30°C, pH 7.0); Shewanella algae [Heritier 2004]
- 4 s-1 for benzylpenicillin (mutant enzyme W154H, 25°C, pH 7, in presence of 50 mM sodium bicarbonate); plasmid pGEM-T-easy [Baurin 2009]
- 4 s-1 for cefoxitin (pH 7.2, 25°C, recombinant enzyme); Escherichia coli [Makena 2015]
- 4 s-1 for Cloxacillin (mutant enzyme W154A, 25°C, pH 7, in presence of 50 mM sodium bicarbonate); plasmid pGEM-T-easy [Baurin 2009]
- 4 s-1 for ertapenem (pH 7.2, 37°C, recombinant enzyme); Aliivibrio salmonicida [Kristiansen 2015]
- 4 s-1 for nitrocefin (mutant enzyme W154G, 25°C, pH 7, in presence of 1.1 mM sodium bicarbonate); plasmid pGEM-T-easy [Baurin 2009]
- 4 s-1 for Oxacillin (mutant enzyme W154G, 25°C, pH 7, in presence of 50 mM sodium bicarbonate); plasmid pGEM-T-easy [Baurin 2009]
- 4 s-1 for piperacillin (at 30°C in 100 mM sodium phosphate buffer, pH 7.0); Klebsiella pneumoniae [Bae 2007]
- 4 s-1 for Sulbactam; Escherichia coli [Alba 2005]
- 4.1 s-1 for carbenicillin (25°C, pH 7.0); Pseudomonas aeruginosa [Castanheira 2004]
- 4.1 s-1 for cefuroxime (enzyme 1, BRO-1); Moraxella catarrhalis [Eliasson 1992]
- 4.1 s-1 for cephalothin (30°C); Fusobacterium nucleatum [Voha 2006]
- 4.1 s-1 for cephalothin (at 30°C); Fusobacterium nucleatum [Voha 2006]
- 4.13 s-1 for meropenem (in 30 mM sodium cacodylate buffer (pH 6.5) plus 0.05 mM ZnSO4); Chryseobacterium indologenes [Perilli 2006]
- 4.17 s-1 for nitrocefin (mutant enzyme D120E, 1 mM Zn(NO3)2 added); Serratia marcescens [Yamaguchi 2005]
- 4.2 s-1 for cefoxitin (at 25°C in 50 mM sodium phosphate (pH 7.0)); Serratia fonticola [Fonseca 2007]
- 4.2 s-1 for Oxacillin (30°C, pH not specified in the publication); Acinetobacter bereziniae [Bonnin 2012]
- 4.22 s-1 for cefalotin; Acinetobacter baylyi [Beceiro 2007]
- 4.3 s-1 for ertapenem (pH 7.2, 37°C, recombinant enzyme, in presence of NaCl); Aliivibrio salmonicida [Kristiansen 2015]
- 4.31 s-1 for piperacillin (mutant enzyme K232N); Burkholderia pseudomallei [Keith 2005]
- 4.4 s-1 for nitrocefin (in 30 mM sodium cacodylate buffer (pH 6.5) plus 0.05 mM ZnSO4); Chryseobacterium indologenes [Perilli 2006]
- 4.5 s-1 for Oxacillin (mutant enzyme W154A, 25°C, pH 7, in presence of 50 mM sodium bicarbonate); plasmid pGEM-T-easy [Baurin 2009]
- 4.6 s-1 for cephalothin (enzyme 2, BRO-2); Moraxella catarrhalis [Eliasson 1992]
- 4.67 s-1 for cefazolin (beta-lactamase B); Staphylococcus aureus [Zygmunt 1992]
- 4.67 s-1 for ceftazidime; Enterobacter cloacae [Mariotte-Boyer 1996]
- 4.7 s-1 for aztreonam (TEM-149 wild-type, pH 7.0, 25°C); Klebsiella aerogenes [Perilli 2008]
- 4.7 s-1 for cefmetazole; Stenotrophomonas maltophilia [Crowder 1998]
- 4.7 s-1 for cephalosporin C (enzyme 2, BRO-2); Moraxella catarrhalis [Eliasson 1992]
- 4.8 s-1 for cefuroxime (enzyme 2, BRO-2); Moraxella catarrhalis [Eliasson 1992]
- 4.8 s-1 for cephaloridine (enzyme 1, BRO-1); Moraxella catarrhalis [Eliasson 1992]
- 4.8 s-1 for Imipenem (pH 7.0, 30°C); Klebsiella pneumoniae [Docquier 2009]
- 4.83 s-1 for cephalexin (pH 7.0, 25°C); Bacillus anthracis [Schlesinger 2011]
- 4.9 s-1 for benzylpenicillin (at 25°C in 100 mM sodium phosphate (pH 7.0)); Brachyspira pilosicoli [Meziane-Cherif 2008]
- 4.9 s-1 for cephalothin (enzyme 1, BRO-1); Moraxella catarrhalis [Eliasson 1992]
- 40 s-1 for benzylpenicillin (enzyme 1, BRO-1); Moraxella catarrhalis [Eliasson 1992]
- 40 s-1 for cefepime (kcat above 40/sec at 30°C in 100 mM sodium phosphate (pH 7)); Alkalihalobacillus clausii [Girlich 2007]
- 40 s-1 for meropenem; Pseudomonas putida [Koh 2008]
- 40 s-1 for meropenem (enzyme diluted in HEPES buffer containing 50 microM ZnCl2 supplemented with bovine serum albumin); Pseudomonas putida [Koh 2008]
- 400 s-1 for cefuroxime; Pectobacterium carotovorum [Stoczko 2008]
- 400 s-1 for cephalothin (30°C, pH 7.0); Yersinia ruckeri [Mammeri 2006]
- 400 s-1 for nitrocefin (30°C, pH 7.0, plasmid-encoded, pBC1e, beta-lactamase ACT-1); Escherichia coli [Bauvois 2005]
- 408 s-1 for ampicillin (pH 7.2, 25°C, recombinant enzyme); Escherichia coli [Makena 2015]
- 41 s-1 for benzylpenicillin (enzyme 2, BRO-2); Moraxella catarrhalis [Eliasson 1992]
- 41 s-1 for cephalothin; Escherichia coli [Vakulenko 1999]
- 41 s-1 for nitrocefin (wild-type enzyme, pH 7.0, 25°C); Stenotrophomonas maltophilia [Garrity 2004]
- 41.3 s-1 for cefotaxime; Pseudomonas aeruginosa [Marchiaro 2007]
- 410 s-1 for penicillin G; Stenotrophomonas maltophilia [Crowder 1998]
- 412 s-1 for ampicillin (beta-lactamase B); Staphylococcus aureus [Zygmunt 1992]
- 413 s-1 for meropenem (pH 7.2, 25°C, recombinant enzyme); Escherichia coli [Makena 2015]
- 418 s-1 for penicillin G; Pseudomonas aeruginosa [Juan 2008]
- 418 s-1 for penicillin G (VIM-1); Pseudomonas aeruginosa [Juan 2008]
- 42 s-1 for cefaclor (wild-type enzyme, pH 7.0, 25°C); Stenotrophomonas maltophilia [Garrity 2004]
- 42 s-1 for ceftazidime; Pseudomonas aeruginosa [Juan 2008]
- 42 s-1 for ceftazidime (VIM-1); Pseudomonas aeruginosa [Juan 2008]
- 42 s-1 for meropenem; Pseudomonas aeruginosa [Samuelsen 2008b]
- 42 s-1 for piperacillin (pH 7.4, 22°C, T237A mutant enzyme); plasmid pBC [Papp-Wallace 2010]
- 42 s-1 for piperacillin (pH 7.4, 22°C, T237S mutant enzyme); plasmid pBC [Papp-Wallace 2010]
- 420 s-1 for benzylpenicillin (beta-lactamases CTX-M-26); Klebsiella pneumoniae [Munday 2004]
- 420 s-1 for piperacillin; Stenotrophomonas maltophilia [Crowder 1998]
- 43 s-1 for ampicillin (D66M mutant, pH 7.4, room temperature); Escherichia coli [Leonard 2008]
- 43 s-1 for cefotaxime (pH 7.4, 22°C, T237S mutant enzyme); plasmid pBC [Papp-Wallace 2010]
- 43 s-1 for Imipenem (lactamase CoCo-L1, 25°C, pH 7.0); Escherichia coli [Hu 2009a]
- 430 s-1 for benzylpenicillin; Pseudomonas aeruginosa [Samuelsen 2008b]
- 430 s-1 for penicillin G (pH 7.0, 30°C, mutant R234K); Pseudomonas aeruginosa [Lim 2001]
- 44 s-1 for cefotaxime (R276S mutant, 25°C); Escherichia coli [Perez-Llarena 2008]
- 44 s-1 for cephalothin (pH 7.0, 30°C); Klebsiella pneumoniae [Docquier 2009]
- 44 s-1 for cephalothin (pH 7.4, 22°C, wild-type enzyme); plasmid pBC [Papp-Wallace 2010]
- 44 s-1 for nitrocefin (pH 7.2, 25°C, recombinant enzyme); Escherichia coli [Makena 2015]
- 44.7 s-1 for piperacillin (at 25°C in 50 mM sodium phosphate (pH 7.0)); Serratia fonticola [Fonseca 2007]
- 440 s-1 for cefalothin; Pseudomonas putida [Koh 2008]
- 440 s-1 for cefalothin (enzyme diluted in HEPES buffer containing 50 microM ZnCl2 supplemented with bovine serum albumin); Pseudomonas putida [Koh 2008]
- 440 s-1 for cefotaxime (wild type OXA-1, pH 7.4, room temperature); Escherichia coli [Leonard 2008]
- 440 s-1 for ticarcillin; Stenotrophomonas maltophilia [Crowder 1998]
- 447 s-1 for ampicillin (pH 7.2, 25°C, recombinant enzyme); Klebsiella pneumoniae [Makena 2015]
- 449 s-1 for cephalothin; Pseudomonas aeruginosa [Juan 2008]
- 449 s-1 for cephalothin (VIM-1); Pseudomonas aeruginosa [Juan 2008]
- 45 s-1 for ampicillin (30°C); Fusobacterium nucleatum [Voha 2006]
- 45 s-1 for ampicillin (at 30°C); Fusobacterium nucleatum [Voha 2006]
- 45 s-1 for benzylpenicillin (30°C, pH 7.0); Yersinia ruckeri [Mammeri 2006]
- 45 s-1 for cefalotin (pH 7.2, 25°C, recombinant enzyme); Escherichia coli [Makena 2015]
- 45 s-1 for Imipenem; Escherichia coli [Alba 2005]
- 45 s-1 for penicillin G (mutant D120N, pH 7.0, 25°C); Stenotrophomonas maltophilia [Garrity 2004]
- 45 s-1 for penicillin G (pH and temperature not specified in the publication, mutant enzyme N170A); plasmid pBG66 [Brown 2009]
- 452 s-1 for cefotaxime (pH and temperature not specified in the publication); Pseudomonas luteola [Doublet 2010]
- 46 s-1 for penicillin G (beta-lactamase D); Staphylococcus aureus [Zygmunt 1992]
- 460 s-1 for amoxycillin; Serratia fonticola [Peduzzi 1997]
- 460 s-1 for cephalothin (30°C, pH 7.0, plasmid-encoded, pBC1e, beta-lactamase ACT-1); Escherichia coli [Bauvois 2005]
- 466.7 s-1 for nitrocefin (wild-type enzyme); Serratia marcescens [Yamaguchi 2005]
- 467 s-1 for ampicillin (pH and temperature not specified in the publication, mutant enzyme N170G); plasmid pBG66 [Brown 2009]
- 47 s-1 for piperacillin; Enterobacter cloacae [Gacar 2005]
- 47 s-1 for piperacillin (enzyme 1, BRO-1); Moraxella catarrhalis [Eliasson 1992]
- 470 s-1 for cephalothin (pH 7.0, 30°C); Aeromonas enteropelogenes [De Luca 2010]
- 473 s-1 for benzylpenicillin; Streptomyces cacaoi [Ogawara 1981]
- 476 s-1 for cefazolin; Psychrobacter immobilis [Feller 1997]
- 476 s-1 for cefazolin (at 30°C in 50mM sodium phosphate buffer (pH 7.0)); Psychrobacter immobilis [Michaux 2008]
- 477 s-1 for ampicillin (pH 7.2, 25°C, recombinant enzyme); Escherichia coli [Makena 2015]
- 48 s-1 for benzylpenicillin (in 50 mM phosphate buffer (pH 7.0), at 30°C); Escherichia coli [Ishii 2007]
- 480 s-1 for ampicillin (30°C, pH 7.5); Janthinobacterium lividum [Docquier 2004]
- 480 s-1 for ampicillin (D66N mutant, pH 7.4, room temperature); Escherichia coli [Leonard 2008]
- 480 s-1 for cephalothin (30°C, pH 7.0, plasmid-encoded, pBC3e, beta-lactamase CMY-1); Escherichia coli [Bauvois 2005]
- 49 s-1 for Imipenem (wild type enzyme, at pH 9.0); Aeromonas hydrophila [Horsfall 2007]
- 49 s-1 for nitrocefin (pH 7.2, 25°C, recombinant enzyme); Escherichia coli [Makena 2015]
- 49.7 s-1 for cephalothin (at 30°C in 100 mM sodium phosphate buffer, pH 7.0); Klebsiella pneumoniae [Bae 2007]
- 490 s-1 for Imipenem (above, K224Q mutant, 30°C, pH 6.5); Aeromonas hydrophila [Bebrone 2008]
- 5 s-1 for ampicillin; Pectobacterium carotovorum [Stoczko 2008]
- 5 s-1 for ampicillin (pH 7.0, 30°C); Klebsiella pneumoniae [Lee 2011]
- 5 s-1 for biapenem (N116H/N220G mutant, 30°C, pH 6.5); Aeromonas hydrophila [Bebrone 2008]
- 5 s-1 for cefotetan; Enterobacter cloacae [Mariotte-Boyer 1996]
- 5 s-1 for cefoxitin; Enterobacter cloacae [Mariotte-Boyer 1996]
- 5 s-1 for ceftazidime (pH 7.2, 25°C, recombinant enzyme); Escherichia coli [Makena 2015]
- 5 s-1 for cephalosporin C (enzyme 1, BRO-1); Moraxella catarrhalis [Eliasson 1992]
- 5 s-1 for Cloxacillin (enzyme 1, BRO-1); Moraxella catarrhalis [Eliasson 1992]
- 5 s-1 for faropenem; Pectobacterium carotovorum [Stoczko 2008]
- 5 s-1 for nitrocefin (wild-type enzyme); Providencia stuartii [Caporale 2004]
- 5 s-1 for Oxacillin (30°C, pH 7.0); Shewanella algae [Heritier 2004]
- 5 s-1 for piperacillin (30°C, pH 7.0); Burkholderia cenocepacia [Poirel 2009]
- 5 s-1 for piperacillin (TEM-149 mutant T182M, pH 7.0, 25°C); Klebsiella aerogenes [Perilli 2008]

References:
[Ogawara 1981] Ogawara, H.; Mantoku, A.; Shimada, S. beta-Lactamase from Streptomyces cacaoi. Purification and properties (1981), J. Biol. Chem., 256, 2649-2655.
[Vakulenko 1999] Vakulenko, S.B.; Taibi-Tronche, P.; Toth, M.; Massova, I.; Lerner, S.A.; Mobashery, S. Effects on substrate profile by mutational substitutions at position 164 and 179 of the class A TEMpUC19beta-lactamase from Escherichia coli (1999), J. Biol. Chem., 274, 23052-23060.
[Lin 1998] Lin, S.; Thomas, M.; Shlaes, D.M.; Rudin, S.D.; Knox, J.R.; Anderson, V.; Bonomo, R.A. Kinetic analysis of an inhibitor-resistant variant of the OHIO-1 beta-lactamase, an SHV-family class A enzyme (1998), Biochem. J., 333, 395-400.
[Rossolini 1998] Rossolini, G.M.; Franceschini, N.; Riccio, M.L.; Mercuri, P.S.; Perilli, M.; Galleni, M.; Frere, J.M.; Amicosante,G. Characterisation and sequence of the Chryseobacterium (flavobacterium) meningosepticum carbapenemase: a new molecular class B beta-lactamase showing a broad substrate profile (1998), Biochem. J., 332, 145-152.
[Crowder 1998] Crowder, M.W.; Walsh, T.R.; Banovic, L.; Pettit, M.; Spencer, J. Overexpression, purification, and characterization of the cloned metallo-beta-lactamase L1 from Stenotrophomonas maltophilia (1998), Antimicrob. Agents Chemother., 42, 921-926.
[Peduzzi 1997] Peduzzi, J.; Farzaneh, S.; Reynaud, A.; Barthelemy, M.; Labia, R. Characterization and amino acid sequence analysis of a new oxyimino cephalosporin-hydrolysing class A beta-lactamase from Serratia fonticolc CUV (1997), Biochim. Biophys. Acta, 1341, 58-70.
[Toney 1997] Toney, J.H.; Wu, J.K.; Overbye, K.M.; Thompson, C.M.; Pompliano, D.L. High-yield expression, purification, and characterization of active, soluble Bacteroides fragilis metallo-beta-lactamase, CcrA (1997), Protein Expr. Purif., 9, 355-362.
[Feller 1997] Feller, G.; Zekhnini, Z.; Lamotte-Brasseur, J.; Gerday, C. Enzymes from cold-adapted microorganisms: the class C beta-lactamase from antarctic psychrophile Psychrobacter immobilis A5 (1997), Eur. J. Biochem., 244, 186-191.
[Mariotte-Boyer 1996] Mariotte-Boyer, S.; Nicolas-Chanoine, M.H.; Labia, R. A kinetic study of NMC-A beta-lactamase, an Ambler class A carbapenemase also hydrolysing cephamycins (1996), FEMS Microbiol. Lett., 143, 29-33.
[Brun 1994] Brun, T.; Peduzzi, J.; Canica, M.M.; Gerard, P.; Nevot, P.; Barthelemy, M.; Labia, R. Characterization and amino acid sequence of IRT-4, a novel TEM-type enzyme with a decreased susceptibility to beta-lactamase inhibitors (1994), FEMS Microbiol. Lett., 120, 111-118.
[Thornewell 1992] Thornewell, J.; Waley, G. Site-directed mutagenesis and substrate-induced inactivation of beta-lactamase I (1992), Biochem. J., 288, 1045-1051.
[Eliasson 1992] Eliasson, I.; Kamme, C.; Vang, M.; Waley, S.G. Characterization of cell-bound papain-soluble beta-lactamases in BRO-1 and BRO-2 producing strains of Moraxella (Branhamella) catarrhalis and Moraxella nonliquefaciens (1992), Eur. J. Clin. Microbiol. Infect. Dis., 11, 313-321.
[Zygmunt 1992] Zygmunt, D.J.; Stratton, C.W.; Kernodle, D.S. Characterization of four beta-lactamases produced by Straphylococcus aureus (1992), Antimicrob. Agents Chemother., 36, 440-445.
[Lim 2001] Lim, D.; Sanschagrin, F.; Passmore, L.; De Castro, L.; Levesque, R.C.; Strynadka, N.C. Insights into the molecular basis for the carbenicillinase activity of PSE-4 beta-lactamase from crystallographic and kinetic studies (2001), Biochemistry, 40, 395-402.
[Garrity 2004] Garrity, J.D.; Carenbauer, A.L.; Herron, L.R.; Crowder, M.W. Metal binding Asp-120 in metallo-beta-lactamase L1 from Stenotrophomonas maltophilia plays a crucial role in catalysis (2004), J. Biol. Chem., 279, 920-927.
[Heritier 2004] Heritier, C.; Poirel, L.; Nordmann, P. Genetic and biochemical characterization of a chromosome-encoded carbapenem-hydrolyzing ambler class D beta-lactamase from Shewanella algae (2004), Antimicrob. Agents Chemother., 48, 1670-1675.
[Caporale 2004] Caporale, B.; Franceschini, N.; Perilli, M.; Segatore, B.; Rossolini, G.M.; Amicosante, G. Biochemical characterization of laboratory mutants of extended-spectrum beta-lactamase TEM-60 (2004), Antimicrob. Agents Chemother., 48, 3579-3582.
[Castanheira 2004] Castanheira, M.; Toleman, M.A.; Jones, R.N.; Schmidt, F.J.; Walsh, T.R. Molecular characterization of a beta-lactamase gene, blaGIM-1, encoding a new subclass of metallo-beta-lactamase (2004), Antimicrob. Agents Chemother., 48, 4654-4661.
[Docquier 2004] Docquier, J.D.; Lopizzo, T.; Liberatori, S.; Prenna, M.; Thaller, M.C.; Frere, J.M.; Rossolini, G.M. Biochemical characterization of the THIN-B metallo-beta-lactamase of Janthinobacterium lividum (2004), Antimicrob. Agents Chemother., 48, 4778-4783.
[Munday 2004] Munday, C.J.; Boyd, D.A.; Brenwald, N.; Miller, M.; Andrews, J.M.; Wise, R.; Mulvey, M.R.; Hawkey, P.M. Molecular and kinetic comparison of the novel extended-spectrum beta-lactamases CTX-M-25 and CTX-M-26 (2004), Antimicrob. Agents Chemother., 48, 4829-4834.
[Keith 2005] Keith, K.E.; Oyston, P.C.; Crossett, B.; Fairweather, N.F.; Titball, R.W.; Walsh, T.R.; Brown, K.A. Functional characterization of OXA-57, a class D beta-lactamase from Burkholderia pseudomallei (2005), Antimicrob. Agents Chemother., 49, 1639-1641.
[Poirel 2005a] Poirel, L.; Brinas, L.; Verlinde, A.; Ide, L.; Nordmann, P. BEL-1, a novel clavulanic acid-inhibited extended-spectrum beta-lactamase, and the class 1 integron In120 in Pseudomonas aeruginosa (2005), Antimicrob. Agents Chemother., 49, 3743-3748.
[Bauvois 2005] Bauvois, C.; Ibuka, A.S.; Celso, A.; Alba, J.; Ishii, Y.; Frere, J.M.; Galleni, M. Kinetic properties of four plasmid-mediated AmpC beta-lactamases (2005), Antimicrob. Agents Chemother., 49, 4240-4246.
[Gacar 2005] Gacar, G.G.; Midilli, K.; Kolayli, F.; Ergen, K.; Gundes, S.; Hosoglu, S.; Karadenizli, A.; Vahaboglu, H. Genetic and enzymatic properties of metallo-beta-lactamase VIM-5 from a clinical isolate of Enterobacter cloacae (2005), Antimicrob. Agents Chemother., 49, 4400-4403.
[Alba 2005] Alba, J.; Ishii, Y.; Thomson, K.; Moland, E.S.; Yamaguchi, K. Kinetics study of KPC-3, a plasmid-encoded class A carbapenem-hydrolyzing beta-lactamase (2005), Antimicrob. Agents Chemother., 49, 4760-4762.
[Voha 2006] Voha, C.; Docquier, J.D.; Rossolini, G.M.; Fosse, T. Genetic and biochemical characterization of FUS-1 (OXA-85), a narrow-spectrum class D beta-lactamase from Fusobacterium nucleatum subsp. polymorphum (2006), Antimicrob. Agents Chemother., 50, 2673-2679.
[Mammeri 2006] Mammeri, H.; Poirel, L.; Nazik, H.; Nordmann, P. Cloning and functional characterization of the ambler class C beta-lactamase of Yersinia ruckeri (2006), FEMS Microbiol. Lett., 257, 57-62.
[Yamaguchi 2005] Yamaguchi, Y.; Kuroki, T.; Yasuzawa, H.; Higashi, T.; Jin, W.; Kawanami, A.; Yamagata, Y.; Arakawa, Y.; Goto, M.; Kurosaki, H. Probing the role of Asp-120(81) of metallo-beta-lactamase (IMP-1) by site-directed mutagenesis, kinetic studies, and X-ray crystallography (2005), J. Biol. Chem., 280, 20824-20832.
[Garau 2005] Garau, G.; Bebrone, C.; Anne, C.; Galleni, M.; Frere, J.M.; Dideberg, O. A metallo-beta-lactamase enzyme in action: crystal structures of the monozinc carbapenemase CphA and its complex with biapenem (2005), J. Mol. Biol., 345, 785-795.
[Docquier 2003] Docquier, J.D.; Riccio, M.L.; Mugnaioli, C.; Luzzaro, F.; Endimiani, A.; Toniolo, A.; Amicosante, G.; Rossolini, G.M. IMP-12, a new plasmid-encoded metallo-beta-lactamase from a Pseudomonas putida clinical isolate. (2003), Antimicrob. Agents Chemother., 47, 1522-1528.
[Horsfall 2007] Horsfall, L.E.; Garau, G.; Lienard, B.M.; Dideberg, O.; Schofield, C.J.; Frere, J.M.; Galleni, M. Competitive inhibitors of the CphA metallo-beta-lactamase from Aeromonas hydrophila (2007), Antimicrob. Agents Chemother., 51, 2136-2142.
[Perilli 2006] Perilli, M.; Caporale, B.; Celenza, G.; Pellegrini, C.; Docquier, J.D.; Mezzatesta, M.; Rossolini, G.M.; Stefani, S.; Amicosante, G. Identification and characterization of a new metallo-beta-lactamase, IND-5, from a clinical isolate of Chryseobacterium indologenes (2006), Antimicrob. Agents Chemother., 51, 2988-2990.
[Girlich 2007] Girlich, D. ; Leclercq, R. ; Naas, T.; Nordmanni, P. Molecular and biochemical characterization of the chromosome-encoded class A beta-lactamase BCL-1 from Bacillus clausii (2007), Antimicrob. Agents Chemother., 51, 4009-4014.
[Fonseca 2007] Fonseca, F.; Sarmento, A.C.; Henriques, I.; Samyn, B.; van Beeumen, J.; Domingues,P.; Domingues, M.R.; Saavedra, M.J.; and Correia, A. Biochemical characterization of SFC-1, a class A carbapenem-hydrolyzing beta-lactamase (2007), Antimicrob. Agents Chemother., 51, 4512-4514.
[Meziane-Cherif 2008] Meziane-Cherif, D.; Lambert, T.; Dupechez, M.; Courvalin, P.; Galimand, M. Genetic and biochemical characterization of OXA-63, a new class D beta lactamase from Brachyspira pilosicoli BM4442 (2008), Antimicrob. Agents Chemother., 52, 1264-1268.
[Marchiaro 2007] Marchiaro, P.; Tomatis, P.E.; Mussi, M.A.; Pasteran, F.; Viale, A.M; Limansky, A.S.; Vila, A.J. Biochemical characterization of metallo-beta-lactamase VIM-11 from a Pseudomonas aeruginosa clinical strain (2007), Antimicrob. Agents Chemother., 52, 2250-2252.
[Hugonnet 2007] Hugonnet, J.E.; Blanchard, J.S. Irreversible inhibition of the Mycobacterium tuberculosis beta-lactamase by clavulanate (2007), Biochemistry, 46, 11998-12004.
[Kontou 2007] Kontou, M.; Pournaras, S.; Kristo, I.; Ikonomidis, A.; Maniatis, A.N.; Stathopoulos, C. Molecular cloning and biochemical characterization of VIM-12, a novel hybrid VIM-1/VIM-2 metallo-beta-lactamase from a Klebsiella pneumoniae clinical isolate, reveal atypical substrate specificity (2007), Biochemistry, 46, 13170-13178.
[Bae 2007] Bae, I.K.; Lee, Y-N.; Jeong, S.H.; Hong, S.G.; Lee, J.H.; Lee, S.H.; Kim, H.J.; Youn, H. Genetic and biochemical characterization of GES-5, an extended-spectrum class A beta-lactamase from Klebsiella pneumoniae (2007), Diagn. Microbiol. Infect. Dis., 58, 465-468.
[Michaux 2008] Michaux, C.; Massant, J.; Kerff, F.; Frere, J.M.; Docquier, J.D.; Vandenberghe, I.; Samyn, B.; Pierrard, A.; Feller, G.; Charlier, P.; Van Beeumen, J.; Wouters, J. Crystal structure of a cold-adapted class C beta-lactamase (2008), FEBS J., 275, 1687-1697.
[Ishii 2007] Ishii, Y.; Galleni, M.; Ma, L.; Frere, J.-M.; Yamaguchi, K. Biochemical characterisation of the CTX-M-14 beta-lactamase (2007), Int. J. Antimicrob. Agents, 29, 159-164.
[Beceiro 2007] Beceiro, A.; Perez-Llarena, F.-J.; Perez, A.; Tomas, M.; Fernandez, A.; Mallo, S.; Villanueva, R.; Bou, G. Molecular characterization of the gene encoding a new AmpC beta-lactamase in Acinetobacter baylyi (2007), J. Antimicrob. Chemother., 59, 996-1000.
[Juan 2008] Juan, C.; Beceiro, A.; Gutiérrez, O.; Albertí, S.; Garau, M.; Pérez, J.L.; Bou, G.; Oliver, A. Characterization of the new metallo-beta-lactamase VIM-13 and its integron-borne gene from a Pseudomonas aeruginosa clinical isolate in Spain (2008), Antimicrob. Agents Chemother., 52, 3589-3596.
[Koh 2008] Koh, T.H.; Yamaguchi, K.; Ishii, Y. Characterisation of the metallo-beta-lactamase VIM-6 and its genetic support (2008), Int. J. Antimicrob. Agents, 32, 446-449.
[Mendonca 2008] Mendonca, N.; Manageiro, V.; Bonnet, R.; Canica, M. Biochemical characterization of SHV-55, an extended-spectrum class a beta -lactamase from Klebsiella pneumoniae (2008), Antimicrob. Agents Chemother., 52, 1897-1898.
[Stoczko 2008] Stoczko, M.; Frere, J.; Rossolini, G.M.; Docquier, J. Functional diversity among metallo-beta -lactamases: characterization of the CAR-1 enzyme of Erwinia carotovora (2008), Antimicrob. Agents Chemother., 52, 2473-2479.
[Samuelsen 2008b] Samuelsen, O.; Castanheira, M.; Walsh, T.R.; Spencer, J. Kinetic characterization of VIM-7, a divergent member of the VIM metallo-beta -lactamase family (2008), Antimicrob. Agents Chemother., 52, 2905-2908.
[Perilli 2008] Perilli, M.; Celenza, G.; De Santis, F.; Pellegrini, C.; Forcella, C.; Rossolini, G.M.; Stefani, S.; Amicosante, G. E240V substitution increases catalytic efficiency toward ceftazidime in a new natural TEM-type extended-spectrum beta -lactamase, TEM-149, from Enterobacter aerogenes and Serratia marcescens clinical isolates (2008), Antimicrob. Agents Chemother., 52, 915-919.
[Nagano 2009] Nagano, Y.; Nagano, N.; Wachino, J.; Ishikawa, K.; Arakawa, Y. Novel chimeric beta -lactamase CTX-M-64, a hybrid of CTX-M-15-like and CTX-M-14 beta -lactamases, found in a Shigella sonnei strain resistant to various oxyimino-cephalosporins, including ceftazidime (2009), Antimicrob. Agents Chemother., 53, 69-74.
[Poirel 2009] Poirel, L.; Rodriguez-Martinez, J.; Plesiat, P.; Nordmann, P. Naturally occurring class A beta -lactamases from the Burkholderia cepacia complex (2009), Antimicrob. Agents Chemother., 53, 876-882.
[Leonard 2008] Leonard, D.A.; Hujer, A.M.; Smith, B.A.; Schneider, K.D.; Bethel, C.R.; Hujer, K.M.; Bonomo, R.A. The role of OXA-1 beta -lactamase Asp66 in the stabilization of the active-site carbamate group and in substrate turnover (2008), Biochem. J., 410, 455-462.
[Bebrone 2008] Bebrone, C.; Anne, C.; Kerff, F.; Garau, G.; De Vriendt, K.; Lantin, R.; Devreese, B.; Van Beeumen, J.; Dideberg, O.; Frere, J.; Galleni, M. Mutational analysis of the zinc- and substrate-binding sites in the CphA metallo-beta -lactamase from Aeromonas hydrophila (2008), Biochem. J., 414, 151-159.
[Hu 2009a] Hu, Z.; Spadafora, L.J.; Hajdin, C.E.; Bennett, B.; Crowder, M.W. Structure and mechanism of copper- and nickel-substituted analogues of metallo-beta -lactamase L1 (2009), Biochemistry, 48, 2981-2989.
[Hu 2008c] Hu, Z.; Periyannan, G.; Bennett, B.; Crowder, M.W. Role of the Zn1 and Zn2 sites in Metallo-beta -lactamase L1 (2008), J. Am. Chem. Soc., 130, 14207-14216.
[Perez-Llarena 2008] Perez-Llarena, F.J.; Cartelle, M.; Mallo, S.; Beceiro, A.; Perez, A.; Villanueva, R.; Romero, A.; Bonnet, R.; Bou, G. Structure-function studies of arginine at position 276 in CTX-M beta -lactamases (2008), J. Antimicrob. Chemother., 61, 792-797.
[Drawz 2010] Drawz, S.M.; Bethel, C.R.; Doppalapudi, V.R.; Sheri, A.; Pagadala, S.R.; Hujer, A.M.; Skalweit, M.J.; Anderson, V.E.; Chen, S.G.; Buynak, J.D.; Bonomo, R.A. Penicillin sulfone inhibitors of class D beta-lactamases (2010), Antimicrob. Agents Chemother., 54, 1414-1424.
[De Luca 2010] De Luca, F.; Giraud-Morin, C.; Rossolini, G.M.; Docquier, J.D.; Fosse, T. Genetic and biochemical characterization of TRU-1, the endogenous class C beta-lactamase from Aeromonas enteropelogenes (2010), Antimicrob. Agents Chemother., 54, 1547-1554.
[Papp-Wallace 2010] Papp-Wallace, K.M.; Taracila, M.; Hornick, J.M.; Hujer, A.M.; Hujer, K.M.; Distler, A.M.; Endimiani, A.; Bonomo, R.A. Substrate selectivity and a novel role in inhibitor discrimination by residue 237 in the KPC-2 beta-lactamase (2010), Antimicrob. Agents Chemother., 54, 2867-2877.
[Doublet 2010] Doublet, B.; Robin, F.; Casin, I.; Fabre, L.; Le Fleche, A.; Bonnet, R.; Weill, F.X. Molecular and biochemical characterization of the natural chromosome-encoded class A beta-lactamase from Pseudomonas luteola (2010), Antimicrob. Agents Chemother., 54, 45-51.
[Baurin 2009] Baurin, S.; Vercheval, L.; Bouillenne, F.; Falzone, C.; Brans, A.; Jacquamet, L.; Ferrer, J.L.; Sauvage, E.; Dehareng, D.; Frere, J.M.; Charlier, P.; Galleni, M.; Kerff, F. Critical role of tryptophan 154 for the activity and stability of class D beta-lactamases (2009), Biochemistry, 48, 11252-11263.
[Drawz 2009] Drawz, S.M.; Bethel, C.R.; Hujer, K.M.; Hurless, K.N.; Distler, A.M.; Caselli, E.; Prati, F.; Bonomo, R.A. The role of a second-shell residue in modifying substrate and inhibitor interactions in the SHV beta-lactamase: a study of ambler position Asn276 (2009), Biochemistry, 48, 4557-4566.
[Docquier 2009] Docquier, J.D.; Calderone, V.; De Luca, F.; Benvenuti, M.; Giuliani, F.; Bellucci, L.; Tafi, A.; Nordmann, P.; Botta, M.; Rossolini, G.M.; Mangani, S. Crystal structure of the OXA-48 beta-lactamase reveals mechanistic diversity among class D carbapenemases (2009), Chem. Biol., 16, 540-547.
[Brown 2009] Brown, N.G.; Shanker, S.; Prasad, B.V.; Palzkill, T. Structural and biochemical evidence that a TEM-1 beta-lactamase N170G active site mutant acts via substrate-assisted catalysis (2009), J. Biol. Chem., 284, 33703-33712.
[Borgianni 2011] Borgianni, L.; Prandi, S.; Salden, L.; Santella, G.; Hanson, N.D.; Rossolini, G.M.; Docquier, J.D. Genetic context and biochemical characterization of the IMP-18 metallo-beta-lactamase identified in a Pseudomonas aeruginosa isolate from the United States (2011), Antimicrob. Agents Chemother., 55, 140-145.
[Santella 2011] Santella, G.; Docquier, J.D.; Gutkind, G.; Rossolini, G.M.; Radice, M. Purification and biochemical characterization of IMP-13 metallo-beta-lactamase (2011), Antimicrob. Agents Chemother., 55, 399-401.
[Lee 2011] Lee, K.; Yum, J.H.; Yong, D.; Jeong, S.H.; Rossolini, G.M.; Docquier, J.D.; Chong, Y. Biochemical characterization of the TEM-107 extended-spectrum beta-lactamase in a Klebsiella pneumoniae isolate from South Korea (2011), Antimicrob. Agents Chemother., 55, 5930-5932.
[Bonnin 2012] Bonnin, R.A.; Ocampo-Sosa, A.A.; Poirel, L.; Guet-Revillet, H.; Nordmann, P. Biochemical and genetic characterization of carbapenem-hydrolyzing beta-lactamase OXA-229 from Acinetobacter bereziniae (2012), Antimicrob. Agents Chemother., 56, 3923-3927.
[Pelto 2010] Pelto, R.B.; Pratt, R.F. Serendipitous discovery of alpha-hydroxyalkyl esters as beta-lactamase substrates (2010), Biochemistry, 49, 10496-10506.
[Schlesinger 2011] Schlesinger, S.R.; Kim, S.G.; Lee, J.S.; Kim, S.K. Purification development and characterization of the zinc-dependent metallo-beta-lactamase from Bacillus anthracis (2011), Biotechnol. Lett., 33, 1417-1422.
[Borgianni 2015] Borgianni, L.; De Luca, F.; Thaller, M.C.; Chong, Y.; Rossolini, G.M.; Docquier, J.D. Biochemical characterization of the POM-1 metallo-beta-lactamase from Pseudomonas otitidis (2015), Antimicrob. Agents Chemother., 59, 1755-1758.
[Makena 2015] Makena, A.; Brem, J.; Pfeffer, I.; Geffen, R.E.; Wilkins, S.E.; Tarhonskaya, H.; Flashman, E.; Phee, L.M.; Wareham, D.W.; Schofield, C.J. Biochemical characterization of New Delhi metallo-beta-lactamase variants reveals differences in protein stability (2015), J. Antimicrob. Chemother., 70, 463-469.
[Kristiansen 2015] Kristiansen, A.; Grgic, M.; Altermark, B.; Leiros, I. Properties and distribution of a metallo-beta-lactamase (ALI-1) from the fish pathogen Aliivibrio salmonicida LFI1238 (2015), J. Antimicrob. Chemother., 70, 766-772.
[Bansal 2017] Bansal, A.; Kar, D.; Pandey, S.D.; Matcha, A.; Kumar, N.G.; Nathan, S.; Ghosh, A.S. A tyrosine residue along with a glutamic acid of the omega-like loop governs the beta-lactamase activity of MSMEG_4455 in Mycobacterium smegmatis (2017), Protein J., 36, 220-227 .